SEMA4A (sema domain, immunoglobulin domain (Ig), transmembrane domain (TM) and short cytoplasmic domain, (semaphorin) 4A)
Signalling relations curated in SPIKE. Organism: Homo sapiens.

- Interacts with: PLXNB1 [PMID 17318185]; PLXND1 [PMID 17318185]; PLXNB2 [PMID 17318185]; HAVCR1 (IP) [PMID 16713569, 18617884]; PLXNB3 [PMID 17318185]